Regulon: YdcR regulon
Species: Erwinia carotovora subsp. atroseptica SCRI1043
Database: RegPrecise 3
Regulator family: GntR/MocR
Regulator locus tag: ECA3004
Regulog: YdcR - Enterobacteriales
Regulator type: Transcription factor
Size: 1 genes in 1 operons
Method: comparative genomics reconstruction; positions are relative to the first gene's start codon

Regulated operons:
Operon PF10777
  Site: AACTGTTATAGCCAA-(9)-AACTGTATCTGTTAT at -121 (score 8.9)
  PF10777 (ECA3006): Extracytoplasmic function sigma factor YlaC
